# Clopidogrel (USP/INN)
KEGG drug D07729
Also called: Clopidogrel (TN); Plavix (TN)

## Properties
Formula: C16H16ClNO2S
Exact mass: 321.0590
Mol weight: 321.82

## Efficacy
Anticoagulant, Platelet aggregation inhibitor, Purinergic receptor P2Y12 antagonist

## Targets
P2RY12

## Pathways of the targets
Platelet activation (hsa04611)

## Metabolism
Enzyme: CYP2C19; CYP3A4, CYP1A2, CYP2B6

## Interactions
CYP inhibition: CYP2C8

## Class
Blood modifier agent
DG01950  Antithrombotic agent
DG01712  Antiplatelet agent
DG01808  Thienopyridine
DG01809  P2Y12 receptor antagonist
DG01808  Thienopyridine
Metabolizing enzyme substrate
DG01892  CYP1A2 substrate
DG02919  CYP2B6 substrate
DG01639  CYP2C19 substrate
DG01633  CYP3A/CYP3A4 substrate
DG02913  CYP3A4 substrate
Metabolizing enzyme inhibitor
DG01641  CYP2C8 inhibitor

## Classification
Anatomical Therapeutic Chemical (ATC) classification > B BLOOD AND BLOOD FORMING ORGANS > B01 ANTITHROMBOTIC AGENTS > B01A ANTITHROMBOTIC AGENTS > B01AC Platelet aggregation inhibitors excl. heparin > B01AC04 Clopidogrel
Drug groups > Blood modifier agent > DG01950  Antithrombotic agent > DG01712  Antiplatelet agent > DG01808  Thienopyridine > DG00155  Clopidogrel
Drug groups > Blood modifier agent > DG01809  P2Y12 receptor antagonist > DG01808  Thienopyridine > DG00155  Clopidogrel
Drug groups > Metabolizing enzyme substrate > DG01892  CYP1A2 substrate > DG00155  Clopidogrel
Drug groups > Metabolizing enzyme substrate > DG02919  CYP2B6 substrate > DG00155  Clopidogrel
Drug groups > Metabolizing enzyme substrate > DG01639  CYP2C19 substrate > DG00155  Clopidogrel
Drug groups > Metabolizing enzyme substrate > DG01633  CYP3A/CYP3A4 substrate > DG02913  CYP3A4 substrate > DG00155  Clopidogrel
Drug groups > Metabolizing enzyme inhibitor > DG01641  CYP2C8 inhibitor > DG00155  Clopidogrel
Target-based classification of drugs > G Protein-coupled receptors > Rhodopsin family > Purine / pyrimidine > P2RY12
New drug approvals in Europe [br08329.html] > European public assessment reports (EPAR) authorised medicine
Drug metabolizing enzymes and transporters [br08309.html] > Drug metabolizing enzymes

## Comment
Thienopyridine derivative
CYP2C19 poor metabolizer status is associated with diminished response to Clopidogrel.
ATC code: B01AC04
Chemical structure group: DG00155
Product (DG00155): D00769<JP/US>
Product (mixture): D10513<JP>

## Cross-references
CAS: 113665-84-2
PubChem: 51092025
PDB-CCD: CGE[PDBj]
LigandBox: D07729
NIKKAJI: J691.232J
